Relations of Homo sapiens GOLGA2 in Comparative Toxicogenomics Database, through Pathway Commons
This database curates links between chemicals and genes. Its gene-to-gene pairs are inferred by rule, often only because both genes are linked to the same chemical, so the cited papers may not show a direct effect.

GOLGA2 has its expression controlled by TP53 [PMID 19946333].
GOLGA2 has its state changed by OGA.
GOLGA2 is affected by 1-chloro-2,4-dinitrobenzene; 17beta-hydroxy-5alpha-androstan-3-one [PMID 29581250]; Arsenic Trioxide [PMID 20458559]; Enterolactone [PMID 19167446]; FR900359 [PMID 37730182]; N(alpha)-methyl-L-tryptophan [PMID 31054353]; benzo[a]pyrene diol epoxide I [PMID 20018196]; bisphenol A [PMID 37567409]; caffeine [PMID 35688186]; carmustine [PMID 15980968]; chloroquine [PMID 29940786]; coumestrol [PMID 19167446]; cyclosporin A [PMID 20106945, 25562108]; enzyme inhibitor [PMID 23301498]; folic acid [PMID 21867686]; ivermectin [PMID 32959892]; niclosamide [PMID 36318118]; ozone [PMID 35430440]; ribonucleotide; testosterone enanthate [PMID 17440010]; thapsigargin [PMID 22378314]; torcetrapib [PMID 23228038]; tunicamycin [PMID 22378314]; valproic acid [PMID 15901671, 19101580, 23179753, 29154799].